Text mining of the figure suggests these Homo sapiens genes: WNT8A, WNT7A, WNT10B, WNT8B, WNT2B, WNT6, WNT2, WNT3A, WNT7B, WNT11, WNT3, WNT9B, WNT5A, WNT16, WNT4, WNT10A, WNT1, WNT5B, WNT9A

Caption: Extrinsic and intrinsic influences on stem cell aging. Age-related changes in the systemic milieu, for example, an increased level of inflammatory cytokines or Wnt pathway activators in the circulation, can lead to changes of signaling cascades and molecular changes within cells. For stem cells, the effects of extrinsic influences may also be transmitted indirectly via detrimental changes in the niche. Meanwhile, intrinsic changes, such as changes in mitochondrial activity or metabolic rate, can also occur during cellular aging. The extrinsic and intrinsic influences converge at intracellular molecular effectors, such as reactive oxygen species (ROS), which can cause either reversible changes (such as protein oxidation) or irreversible changes (such as DNA mutations) to macromolecules in the cell. The combinatorial effects of genomic, epigenomic, and proteomic changes lead to a decline in cellular function, which in turn contributes to tissue dysfunction and organismal aging. Because dysfunctional stem cells give rise to abnormal differentiated cells in the tissue, stem cell aging exacerbates the extrinsic influences of aging, thereby also contributing to the aging process of the tissue and organism.
Paper: Manifestations and mechanisms of stem cell aging. Ling Liu, et al. J Cell Biol. 2011 Apr 18;193(2):257-266. PMC3080271, Figure 3
Pathway figure: Extrinsic and intrinsic influences on stem cell aging
